avenacin biosynthesis, initial reactions

Organisms with evidence: Avena clauda, Avena longiglumis, Avena prostrata, Avena ventricosa, Avena strigosa
Source: PlantCyc 17.0

Identifier: PWY-6115
Pathway class: Triterpenoid Biosynthesis
Linked pathways: (3S)-2,3-epoxy-2,3-dihydrosqualene -> epoxysqualene biosynthesis
Expected taxonomic range: Avena
References: PMID 10872206

Summary:
avenacin A-1 is a antifungal saponins in which the aglycones are β-amyrin-derived pentacyclic triterpenoids esterified with either N-methylanthranilic acid or benzoic acid, and the sugar unit is a branched trisaccharide. They are found exclusively in Avena oat roots and have been implicated in the resistance of Avena seedlings to the fungal soil pathogen Gaeumannomyces graminis var. tritici, the causal agent of `take-all' disease of wheat and barley. The pentacyclic triterpenoid part of the avenacins, in common with the tetracyclic triterpenoid ring system of the phytosterols and their conjugates, is formed from mevalonic acid by way of isopentenyl diphosphate, farnesyl diphosphate and 2,3-oxidosqualene. The avenacin A-1 and phytosterol pathways then diverge with the cyclization of (3S)-2,3-epoxy-2,3-dihydrosqualene to form the β-amyrin needed for avenacin A-1 biosynthesis and the cycloartenol needed for phytosterol biosynthesis. The formation of avenacin A-1 from β-amyrin requires: (i) extensive oxyfunctionalization of the pentacyclic triterpenoid nucleus of b- amyrin, (ii) esterification of the partly or fully functionalized β-amyrin nucleus with either N-methylanthranilic acid, avenacin A-1 A-1 and B-1 or benzoic acid avenacin A-1 A-2 and B-2 [PMID 10872206].

Reaction steps:
1. (3S)-2,3-epoxy-2,3-dihydrosqualene => β-amyrin (EC 5.4.99.39; RXN-7570)
   enzyme: beta-amyrin synthase [Arabidopsis thaliana], encoded by AT1G78950, AT1G78955
   enzyme: β-amyrin synthase [Kalanchoe daigremontiana], encoded by TAS; evidence: PMID 20610397. Note: TAS (taraxerol synthase) is a member of a multigene family of oxidosqualene cyclases in Kalanchoe daigremontiana. When expressed in yeast, its primary product is taraxerol (60%), but it also produces significant levels of β-amyrin (40%), and. This enzyme is likely to be active in producing the triterpenes found in the waxy cuticle of Kalanchoe daigremontiana leaves. Notably TAS transcripts are expressed at high levels in the abaxial and adaxial epidermal cells of the leaves, but are undetectable in the inner tissue of the leaves.
   enzyme: β-amyrin synthase [Gentiana straminea], encoded by AS1; evidence: PMID 19420748. Note: A full length β-amyrin synthase cDNA was isolated from Gentiana straminea, heterologously expressed in E. coli and yeast and shown to catalyze the cyclization of 2,3-oxidosqualene and forming β-amyrin. The expression pattern of β-amyrin synthase (GsAS1) was tissue-specific and showed a high expression in the leaves, exceeding the expression in roots about 4.5 and in the stem about 3 times. The close relationship of GsAS1 with the oleanolate (oleanolic acid) biosynthesis was demonstrated through direct correlation with the increased accumulation of oleanolate when GsAS1 was up-regulated after induction with methyljasmonate.
   enzyme: triterpene synthase [Kandelia candel], encoded by KcMS; evidence: PMID 17078982. Note: A cDNA clone was isolated from the roots of K. candel. The cDNA was expressed in a lanosterol synthase deficient yeast. The deduced amino acid sequence showed 79% homology to a lupeol synthase from Ricinus communis suggesting it to be a lupeol synthase of K. candel. GC-MS analysis showed that the transformant accumulated a mixture of lupeol, β-amyrin and α-amyrin in a 2:1:1 ratio, indicating that KcMS encodes a multifunctional tripterpene synthase
   enzyme: β-amyrin synthase [Kalanchoe daigremontiana], encoded by FRS; evidence: PMID 20610397. Note: FRS (friedelin synthase) is a member of a multigene family of oxidosqualene cyclases in Kalanchoe daigremontiana. When expressed in yeast, its primary product is friedelin (72%), but it also produces appreciable levels of β-amyrin (18%), and taraxerol (10%). The friedelin synthase activity of this enzyme is of interest in part because friedelin is the pentacyclic triterpenoid whose formation involves the maximum possible number of rearrangement steps (up to ten). This enzyme is likely to be active in producing the triterpenes found in the waxy cuticle of Kalanchoe daigremontiana leaves. Notably FRS transcripts are expressed at high levels in the abaxial and adaxial epidermal cells of the leaves, but are undetectable in the inner tissue of the leaves.
   enzyme: β-amyrin synthase [Kalanchoe daigremontiana], encoded by GLS; evidence: PMID 20610397. Note: GLS (glutinol synthase) is a member of a multigene family of oxidosqualene cyclases in Kalanchoe daigremontiana. When expressed in yeast, its primary product is glutinol (67%), but it also produces appreciable levels of friedelin (14%), β-amyrin (11%), and taraxerol (8 %). This enzyme is likely to be active in producing the triterpenes found in the waxy cuticle of Kalanchoe daigremontiana leaves. Notably GLS transcripts are expressed at high levels in the abaxial and adaxial epidermal cells of the leaves, but are undetectable in the inner tissue of the leaves.
   enzyme: lupeol synthase [Arabidopsis thaliana], encoded by AT1G78500; evidence: PMID 17263431, 11247608
   enzyme: triterpene synthase [Rhizophora stylosa], encoded by RsM1; evidence: PMID 17803686. Note: A cDNA clone was isolated from Rhizophora stylosa and the cDNA was a oxidosqualene synthase, named RsM1, the cDNA was expressed in yeast and shown to catalyze the formation of three products; germanicol, β-amyrin and lupeol in the ratio of 62:33:4, indicating that this enzyme is a multifunctional triperpene synthase. Phyllogenetic analysis reveal that BgAS and RsM1 have high himology of 78-93% with high similarities to β-amyrin synthases.
   enzyme: triterpene synthase [Rhizophora stylosa], encoded by RsM2; evidence: PMID 17803686. Note: A cDNA clone was isolated from Rhizophora stylosa and the cDNA was a oxidosqualene synthase, named RsM2, the cDNA was expressed in yeast and shown to catalyze the formation of three products; taraxerol, β-amyrin and lupeol in the ratio of 70:17:13, indicating that this enzyme is a multifunctional triperpene synthase. Phyllogenetic analysis reveal that RsM2 was shown to have evolved from lupeol syntahse to β-amyrin synthase.
   enzyme: β-amyrin synthase [Avena strigosa], encoded by AvbAS1; evidence: PMID 11606766. Note: A cDNA clone was isolated from 3 day old seedling roots of wild type diploid oat Avena strigosa accession S75. The cDNA was recombinantly expresed in yeast and shown to express an enzyme that catalyzed the formation of β-amyrin. The gene called AvbAS1 expressed in the roots tips of Avena
   enzyme: β-amyrin synthase [Glycyrrhiza glabra], encoded by bAS1
   enzyme: β-amyrin synthase [Panax ginseng], encoded by OSCPNY1; evidence: PMID 9746369. Note: A cDNA was isolated from Panax ginseng cultured cells. The cDNA was recombinantly expressed in yeast and the molecular weight was determined at 88. kDa. The protein was shown to catalyze the conversion of 2,3-epoxysqualene to β-amyrin
   enzyme: β-amyrin synthase [Arabidopsis thaliana], encoded by LUP1 (AT1G78970); evidence: PMID 10930257. Note: In Arabidopsis thaliana, the gene LUP1 was heterogously expressed in a Saccharomyces cerevisiae yeast mutant unable to cyclize oxidosqualene and therefore lacking background activity [PMID 9883589, 10930257]. This enzyme was shown to allow the formation of a variety of triterpene compounds including lupeol (39%), lupan-3β,20-diol (39%), β-amyrin (8%), germanicol (7%), taraxasterol (4%) and Ψ-taraxasterol (3%).
   enzyme: β-amyrin synthase [Catharanthus roseus], encoded by AS; evidence: PMID 22837051, 18326827, 22652241. Note: Using a EST library generated from a Catharanthus roseus leaf epidermome the cDNA encoding for a putative mixed α/β-amyrin synthase (AS) was identified, recombinant expressed in yeast and functionally characterized. It could be demonstrated in vitro and in vivo experiments where AS was co-expressed with the corresponding 28-monoxygenase in yeast that AS catalyzed the formation of both α-amyrin and β-amyrin from (3S)-2,3-epoxy-2,3-dihydrosqualene in a ratio of 2.5 : 1. This mixed AS allows to operate in two triterpenoid pathways, i.e. ursolate biosynthesis and oleanolate biosynthesis which final products (ursolate, oleanolate) have been shown to accumulate in the epidermis of leaves of Catharanthus. The expression of the AS was highest in leaves and lower in stem and flowers but was not expressed in roots [PMID 22837051, 22652241]. The AS was identified, expressed in yeast and functionally characterized by another group which corroborated the major findings above but designated AS as a more α-amyrin synthase because the ratio they found in their experiments between α-amyrin and β-amyrin was 5 : 1.
   enzyme: β-amyrin synthase [Arabidopsis thaliana], encoded by LUP2 (AT1G78960); evidence: PMID 11247608, 9883589. Note: The cDNA encoding the protein (AtLUP2) that catalyzes the formation of pentacyclic triterpenoids such as α- and β-amyrin and lupeol has been isolated from Arabidopsis thaliana. The protein was recombinant expressed in yeast and its molecular function classified as a β-amyrin synthase. The recombinant protein formed 85% α- and β-amyrin with β-amyrin being the predominant product and 15% lupeol. It has been concluded that AtLUP2 is more involved in the formation of β-amyrin than in other triterpenoids such as lupeol which biosynthesis (lupeol biosynthesis) is catalyzed by AtLUP1.
   enzyme: β-amyrin synthase [Medicago truncatula], encoded by bas1
   enzyme: β-amyrin synthase [Solanum lycopersicum], encoded by TTS2; evidence: PMID 21059824. Note: Tomatoes accumulate δ-amyrin in their fruit cuticular wax. TTS2 is a member of the oxidosqualene cyclase family of enzymes that produces this triterpene as well as several other triterpenes in smaller amounts. When expressed in yeast, it produces 48% δ-amyrin, 13% β-amyrin, 18% α-amyrin, and 3% to 7% each of multiflorenol, taraxasterol, and Ψ-taraxasterol, plus one unidentified triterpene alcohol isomer. Overexpression of TTS2 in tomato similarly supports its role in δ-, β-, and α-amyrin biosynthesis. TTS2 transcripts are expressed in the epidermis of the tomato fruit consistent with its proposed in vivo function.
   enzyme: β-amyrin synthase [Bruguiera gymnorhiza], encoded by BgbAS; evidence: PMID 17803686. Note: A cDNA clone was isolated from Bruguiera gymnorhiza and the cDNA was expressed in yeast. The cDNA encoded an enzyme that showed high homology to known triterpene synthase, the gene was named BgBAS hsowd 93% homology to β-AS of E.tirucalli. This enzyme catalyzed the formation of β-amyrin.
   enzyme: β-amyrin synthase [Solanum lycopersicum], encoded by TTS1; evidence: PMID 21059824. Note: Tomatoes accumulate several triterpenes in their fruit cuticular wax, including β-amyrin. This compound is the only product of oxidosqualene cyclization detetected when the monofunctional triterpene synthase TTS1 is expressed in yeast. Overexpression of this enzyme in tomato also leads to elevated levels of β-amyrin production. TTS1 transcripts are expressed in the epidermis of the tomato fruit consistent with its proposed in vivo function. Although TTS1 may play an important role in depositing β-amyrin into the cuticular wax of tomatoes, this compound can also be synthesized by TTS2 a multifunctional member of the oxidosqualene cyclase family that produces higher levels of δ-amyrin than β-amyrin when overexpressed in yeast and tomato.
2. (3S)-2,3-epoxy-2,3-dihydrosqualene => cycloartenol (EC 5.4.99.8; CYCLOARTENOL-SYNTHASE-RXN)
   enzyme: cycloartenol synthase [Kandelia candel], encoded by KcCAS; evidence: PMID 17617700. Note: A cDNA clone was isolated from roots of K. candel and the cDNA encoded an oxidosqualene cyclase. The deduced amino acid sequence showed 82% homology to cycloartenol synthase from Lotus japonicus (OSC5) and Ricinus cummunis (RcCAS), suggesting that these are cycloartenol synthases of K. candel. The cDNA was recombinantly expressed in yeast deficient in lanosterol synthase. The cDNA was shown to be a cycloartenol synthase that catalyzes the formation of cycloartenol
   enzyme: cycloartenol synthase [Avena strigosa], encoded by cs1; evidence: PMID 11606766. Note: A cDNA clone was isolated from 3 day old seedlings of wild type diploid oat Avena strigosa accesion S75. The cDNA was recombinantly expressed in yeast. The cDNA was shown to express an enzyme that catalyzed the formation of cycloartenol.The gene is called AsCS1.
   enzyme: cycloartenol synthase [Panax ginseng], encoded by OSCPNX1; evidence: PMID 9746369. Note: A cDNA was isolated from suspended cells of hairy roots of Panax ginseng. The cDNA was recombinantly expressed in yeast cells and the molecular weight of the protein was determined at 86.1 kDa. The protein was shown to catalyze the conversion of (3S)-2,3-epoxy-2,3-dihydrosqualene to cycloartenol.
   enzyme: cycloartenol synthase [Rhizophora stylosa], encoded by RcCAS; evidence: PMID 17617700. Note: A cDNA clone was isolated from leaves of R. stylos and the cDNA encoded an oxidosqualene cyclase. The deduced amino acid sequence showed 82% homology to cycloartenol synthase from Lotus japonicus (OSC5) and Ricinus cummunis (RcCAS), suggesting that it is a cycloartenol synthase of R. stylos. The cDNA was recombinantly expressed in yeast deficient in lanosterol synthase. The cDNA was shown to be a cycloartenol synthase that catalyzes the formation of cycloartenol
   enzyme: cycloartenol synthase [Adiantum capillus-veneris], encoded by ACX; evidence: PMID 18154734. Note: A cDNA clone was isolated from the aerial parts of Adiantum capillus-veneris. The cDNA was recombinantly expressed in yeast mutant as shown to be a cycloartenol synthase called ACX. This enzyme was phylogenetically in the cluster of higher plants CASs.
   enzyme: cycloartenol synthase [Oryza sativa], encoded by LOC_Os02g04710. Note: This enzyme has cycloartenol synthase activity when expressed in yeast. It does not appear to generate any side products but, the cycloartenol that it produces in the experiment is further metabolized by the yeast [PMID 21526825].
   enzyme: cycloartenol synthase [Arabidopsis thaliana], encoded by CAS1 (AT2G07050)

Genes (27): AT1G78950, TAS, AS1, KcMS, FRS, GLS, AT1G78955, AT1G78500, RsM1, RsM2, AvbAS1, bAS1, OSCPNY1, LUP1, AS, LUP2, bas1, TTS2, BgbAS, TTS1, KcCAS, cs1, OSCPNX1, RcCAS, ACX, LOC_Os02g04710, CAS1
